A KEGG ortholog group

Reactions catalysed
- Palmitoyl-CoA + L-Carnitine <=> CoA + L-Palmitoylcarnitine (R01923)

Pathways
- Fatty acid degradation (map00071)
- Fatty acid metabolism (map01212)
- PPAR signaling pathway (map03320)
- Efferocytosis (map04148)
- AMPK signaling pathway (map04152)
- Thermogenesis (map04714)
- Adipocytokine signaling pathway (map04920)
- Glucagon signaling pathway (map04922)
- Insulin resistance (map04931)
- Alcoholic liver disease (map04936)

Diseases
- Disorders of mitochondrial fatty-acid oxidation (H00525)
- Carnitine palmitoyltransferase I deficiency (H01981)
- Disorders of carnitine transport and the carnitine cycle (H02596)

Functional classification
- KEGG Orthology (KO) > Brite Hierarchies > Protein families: genetic information processing > Mitochondrial biogenesis
- Enzymes > 2. Transferases > 2.3  Acyltransferases > 2.3.1  Transferring groups other than aminoacyl groups > 2.3.1.21  carnitine O-palmitoyltransferase
- Mitochondrial biogenesis > Mitochondrial quality control factors > Regulator of mitochondrial biogenesis > Other regulator of mitochondrial biogenesis

Name of this ortholog: carnitine O-palmitoyltransferase 1, liver isoform
KEGG ortholog K08765
Symbol: CPT1A
EC: 2.3.1.21

Genes in model organisms
- Homo sapiens (human): CPT1C, CPT1A, CPT1B
- Mus musculus (house mouse): Cpt1a
- Drosophila melanogaster (fruit fly): whd
- Caenorhabditis elegans (nematode): W03F9.4, cpt-1
- Rattus norvegicus (rat): Cpt1a
- Danio rerio (zebrafish): 100333227, cpt1b, cpt1a2b, cpt1aa, cpt1ab

Cross-references
- GO: 0004095

References
- Britton CH et al. Human liver mitochondrial carnitine palmitoyltransferase I: characterization of its cDNA and chromosomal localization and partial analysis of the gene. Proc Natl Acad Sci U S A 92:1984-8 (1995) PMID:7892212
- Prip-Buus C et al. Molecular and enzymatic characterization of a unique carnitine palmitoyltransferase 1A mutation in the Hutterite community. Mol Genet Metab 73:46-54 (2001) doi:10.1006/mgme.2001.3176
